Organism: Hamiltonella defensa subsp. Acyrthosiphon pisum (strain 5AT)

Sub-pathway: 7,8-dihydroneopterin triphosphate from GTP
Step 1 of 1: GTP cyclohydrolase 1, gene folE (HDEF_0402), UniProt C4K3L4, EC 3.5.4.16
  GTP + H2O = 7,8-dihydroneopterin 3'-triphosphate + formate + H(+) [RHEA:17473]
  Evidence for the pathway: by sequence model

Pathway: 7,8-dihydroneopterin triphosphate biosynthesis (cofactor biosynthesis) in Hamiltonella defensa subsp. Acyrthosiphon pisum (strain 5AT).
